Identification of key genes involved in calcific aortic valve disease based on integrated bioinformatics analysis
Identification of key genes involved in calcific aortic valve disease based on integrated bioinformatics analysis. Ye-Hong Liu, et al. Exp Biol Med (Maywood). 2023 Jan;248(1):52-60. PMC9989152, F6

The pathway-network of DEGs in three groups. Each node represents a pathway and the size of the node represents degree. Green dots represent core pathways in the development of CAVD.
